13-hydroxy-9,11-octadecadienoic acid
Oryctolagus cuniculus, Comparative Toxicogenomics Database, MeSH C024348

13-hydroxy-9,11-octadecadienoic acid results in increased expression of mRNA:
- CAT (PMID 10946007)

Interactions in context:
- 13-hydroxy-9,11-octadecadienoic acid results in increased expression of and results in increased activity of CAT protein (PMID 10946007)
